ATF2 (Homo sapiens): relations recorded in NetPath
Pathway Commons derived these pairs by rule from the database's reactions. Any PMIDs belong to those reactions, and may not test the pair.

ATF2 has its phosphorylation controlled by MAPK8 [PMID 7535770, 7737129, 7737130, 7824938, 9169478, 9317150 and 81 more].